A KEGG ortholog group

## Functional classification
  KEGG Orthology (KO) > Brite Hierarchies > Protein families: signaling and cellular processes > Transporters
  Transporters > ABC transporters, prokaryotic type > ABC-2 type and other transporters > Antimicrobial peptide resistance transporter

Name of this ortholog: antimicrobial peptide resistance transport system ATP-binding protein
KEGG ortholog K24949
Symbol: yknY, yvrO
EC: 7.6.2.-

## Genes in model organisms
  Bacillus subtilis subsp. subtilis 168: yknY, yvrO

## Cross-references
  COG: COG1136
  TC: 3.A.1.122

## References
  Yamada Y et al. YknWXYZ is an unusual four-component transporter with a role in protection against sporulation-delaying-protein-induced killing of Bacillus subtilis. J Bacteriol 194:4386-94 (2012) doi:10.1128/JB.00223-12
  Yang HB et al. Structure of a MacAB-like efflux pump from Streptococcus pneumoniae. Nat Commun 9:196 (2018) doi:10.1038/s41467-017-02741-4
